A biochemical reaction

Equation:
13(1)-Oxo-magnesium-protoporphyrin IX 13-monomethyl ester + NADPH + H+ + Oxygen <=> Divinylprotochlorophyllide + NADP+ + 2 H2O

Compounds:
* H2O (C00001, H2O)
* NADPH (C00005, C21H30N7O17P3)
* NADP+ (C00006, C21H29N7O17P3)
* Oxygen (C00007, O2)
* H+ (C00080, H)
* 13(1)-Oxo-magnesium-protoporphyrin IX 13-monomethyl ester (C11830, C35H32MgN4O5)
* Divinylprotochlorophyllide (C11831, C35H30MgN4O5)

Substrate-product pairs:
* NADPH / NADP+ (RC00001)
* 13(1)-Oxo-magnesium-protoporphyrin IX 13-monomethyl ester / Divinylprotochlorophyllide (RC01492)

Pathways:
* Porphyrin metabolism (map00860)
* Biosynthesis of secondary metabolites (map01110)

This reaction is magnesium-protoporphyrin-IX 13-monomethyl ester,NADPH:oxygen oxidoreductase (hydroxylating).
KEGG reaction R06267

Enzymes:
* magnesium-protoporphyrin IX monomethyl ester (oxidative) cyclase (EC 1.14.13.81)

Orthologs:
* magnesium-protoporphyrin IX monomethyl ester (oxidative) cyclase (acsF, chlE, K04035): Arabidopsis CRD1

Comment:
* last step of three-step reaction (see R10068, R06265+R06266+R06267)

Cross-references:
* RHEA: 16756
